Reaction: Acetyl-maltose (MNXM730608) [side 1] = Acetyl-maltose (MNXM730608) [side 2]
Mass and charge balanced. Transport between compartments.

The same reaction in each source database:
- ModelSEED: Acetyl-maltose [inside] = Acetyl-maltose [outside]

Names: acetylmaltose export; TRANS-RXN0-473.cp

Source identifiers: ModelSEED rxn29214
MetaNetX MNXR178668
